Polyhydroxyalkanoate biosynthesis in Pseudomonas aeruginosa (strain ATCC 15692 / DSM 22644 / CIP 104116 / JCM 14847 / LMG 12228 / 1C / PRS 101 / PAO1)

Class: Polyester biosynthesis

Member: (R)-3-hydroxydecanoyl-ACP:CoA transacylase, gene phaG (PA0730), UniProt Q51553, EC 2.4.1.-
  Function: Catalyzes the transfer of the acyl moiety from in vitro synthesized 3-hydroxydecanoyl-CoA to acyl carrier protein.
